Syt2: innate immunity interactions
Curated in InnateDB. Organism: Mus musculus.

- SCAMP5 interacts with Syt2 (physical association). pull down, macrophage, ascites, PMID 19234194; coimmunoprecipitation, macrophage, ascites, PMID 19234194; anti bait coimmunoprecipitation, PMID 19234194